cis-methoxy-meroacyl-pks13 (cpd28471) in ModelSEED biochemistry

formula C59H115O2R, charge 0; SMILES *C(=O)CCCCCCCCCCCCCCCCCC1CC1CCCCCCCCCCCCCCCCC(OC)C(C)CCCCCCCCCCCCCCCCCC

MetaCyc cis-methoxy-meroacyl-pks13

Formed in:
- H+ + CPD1G-204 + 2-carboxyl-cerotoyl-CoA <=> CoA + AMP + 2-carboxyl-cerotoyl-pks13 + cis-methoxy-meroacyl-pks13 (rxn26725, EC 2.1.1.-)
Consumed in:
- cis-methoxy-meroacyl-pks13 <=> cis-methoxy-meroacyl-pks13-ks (rxn26694, EC 2.1.1.-)